rebaudioside E + UDP-alpha-D-glucose = rebaudioside D + UDP + H(+)
Rhea reaction RHEA:61772

Participants:
- rebaudioside E: CHEBI:145018; formula C44H70O23, charge 0; SMILES C=C1C[C@@]23CC[C@H]4[C@@](C)(CCC[C@@]4(C)C(=O)O[C@@H]4O[C@H](CO)[C@@H](O)[C@H](O)[C@H]4O[C@@H]4O[C@H](CO)[C@@H](O)[C@H](O)[C@H]4O)[C@@H]2CC[C@]1(O[C@@H]1O[C@H](CO)[C@@H](O)[C@H](O)[C@H]1O[C@@H]1O[C@H](CO)[C@@H](O)[C@H](O)[C@H]1O)C3
- UDP-alpha-D-glucose [UDP-α-D-glucose(2−)]: CHEBI:58885; formula C15H22N2O17P2, charge -2; SMILES O=c1ccn([C@@H]2O[C@H](COP(=O)([O-])OP(=O)([O-])O[C@H]3O[C@H](CO)[C@@H](O)[C@H](O)[C@H]3O)[C@@H](O)[C@H]2O)c(=O)[nH]1
- rebaudioside D: CHEBI:145022; formula C50H80O28, charge 0; SMILES C=C1C[C@@]23CC[C@H]4[C@@](C)(CCC[C@@]4(C)C(=O)O[C@@H]4O[C@H](CO)[C@@H](O)[C@H](O)[C@H]4O[C@@H]4O[C@H](CO)[C@@H](O)[C@H](O)[C@H]4O)[C@@H]2CC[C@]1(O[C@@H]1O[C@H](CO)[C@@H](O)[C@H](O[C@@H]2O[C@H](CO)[C@@H](O)[C@H](O)[C@H]2O)[C@H]1O[C@@H]1O[C@H](CO)[C@@H](O)[C@H](O)[C@H]1O)C3
- UDP [UDP(3−)]: CHEBI:58223; formula C9H11N2O12P2, charge -3; SMILES O=c1ccn([C@@H]2O[C@H](COP(=O)([O-])OP(=O)([O-])[O-])[C@@H](O)[C@H]2O)c(=O)[nH]1
- H(+) [hydron]: CHEBI:15378; formula H, charge 1; SMILES [H+]
Reaction SMILES (left to right): [H][C@]12CC[C@]34CC(=C)[C@](O[C@@H]5O[C@H](CO)[C@@H](O)[C@H](O)[C@H]5O[C@@H]5O[C@H](CO)[C@@H](O)[C@H](O)[C@H]5O)(CC[C@@]3([H])[C@]1(C)CCC[C@@]2(C)C(=O)O[C@@H]1O[C@H](CO)[C@@H](O)[C@H](O)[C@H]1O[C@@H]1O[C@H](CO)[C@@H](O)[C@H](O)[C@H]1O)C4.O=C1C=CN([C@@H]2O[C@H](COP(=O)([O-])OP(=O)([O-])O[C@H]3O[C@H](CO)[C@@H](O)[C@H](O)[C@H]3O)[C@@H](O)[C@H]2O)C(=O)N1>>[H][C@]12CC[C@]34CC(=C)[C@](O[C@@H]5O[C@H](CO)[C@@H](O)[C@H](O[C@@H]6O[C@H](CO)[C@@H](O)[C@H](O)[C@H]6O)[C@H]5O[C@@H]5O[C@H](CO)[C@@H](O)[C@H](O)[C@H]5O)(CC[C@@]3([H])[C@]1(C)CCC[C@@]2(C)C(=O)O[C@@H]1O[C@H](CO)[C@@H](O)[C@H](O)[C@H]1O[C@@H]1O[C@H](CO)[C@@H](O)[C@H](O)[C@H]1O)C4.O=C1C=CN([C@@H]2O[C@H](COP(=O)([O-])OP(=O)([O-])[O-])[C@@H](O)[C@H]2O)C(=O)N1.[H+]
Status: approved, chemically balanced.

Enzymes curated in Swiss-Prot (1 proteins, 1 organisms):
- Stevia rebaudiana (Stevia) (Eupatorium rebaudianum): UGT76G1, UDP-glycosyltransferase 76G1 (Q6VAB4; physiological direction left-to-right; experimental; PMID:31324778)

Literature: PMID:31324778
